Organism: Pseudomonas putida (strain W619)

Member: Phosphomethylpyrimidine synthase, gene thiC (PputW619_4714), UniProt B1JAG3, EC 4.1.99.17
  5-amino-1-(5-phospho-beta-D-ribosyl)imidazole + S-adenosyl-L-methionine = 4-amino-2-methyl-5-(phosphooxymethyl)pyrimidine + CO + 5'-deoxyadenosine + formate + L-methionine + 3 H(+) [RHEA:24840]
  Cofactors: [4Fe-4S] cluster
  Function: Catalyzes the synthesis of the hydroxymethylpyrimidine phosphate (HMP-P) moiety of thiamine from aminoimidazole ribotide (AIR) in a radical S-adenosyl-L-methionine (SAM)-dependent reaction.
  Evidence for the pathway: by sequence model
Member: Thiazole synthase, gene thiG (PputW619_0361), UniProt B1J2G8, EC 2.8.1.10
  [ThiS sulfur-carrier protein]-C-terminal-Gly-aminoethanethioate + 2-iminoacetate + 1-deoxy-D-xylulose 5-phosphate = [ThiS sulfur-carrier protein]-C-terminal Gly-Gly + 2-[(2R,5Z)-2-carboxy-4-methylthiazol-5(2H)-ylidene]ethyl phosphate + 2 H2O + H(+) [RHEA:26297]
  Location: Cytoplasm
  Evidence for the pathway: by sequence model

Sub-pathway: thiamine phosphate from 4-amino-2-methyl-5-diphosphomethylpyrimidine and 4-methyl-5-(2-phosphoethyl)-thiazole
Step 1 of 1: Thiamine-phosphate synthase, gene thiE (PputW619_0637), UniProt B1J1Y7, EC 2.5.1.3
  2-[(2R,5Z)-2-carboxy-4-methylthiazol-5(2H)-ylidene]ethyl phosphate + 4-amino-2-methyl-5-(diphosphooxymethyl)pyrimidine + 2 H(+) = thiamine phosphate + CO2 + diphosphate [RHEA:47844]
  2-(2-carboxy-4-methylthiazol-5-yl)ethyl phosphate + 4-amino-2-methyl-5-(diphosphooxymethyl)pyrimidine + 2 H(+) = thiamine phosphate + CO2 + diphosphate [RHEA:47848]
  4-methyl-5-(2-phosphooxyethyl)-thiazole + 4-amino-2-methyl-5-(diphosphooxymethyl)pyrimidine + H(+) = thiamine phosphate + diphosphate [RHEA:22328]
  Cofactors: Mg(2+)
  Function: Condenses 4-methyl-5-(beta-hydroxyethyl)thiazole monophosphate (THZ-P) and 2-methyl-4-amino-5-hydroxymethyl pyrimidine pyrophosphate (HMP-PP) to form thiamine monophosphate (TMP).
  Evidence for the pathway: by sequence model

Pathway: thiamine diphosphate biosynthesis (cofactor biosynthesis) in Pseudomonas putida (strain W619).
